Pathway figure: Verification of TRI3 Acetylation of Trichodermol to Trichodermin in the Plant Endophyte Trichoderma taxi
Paper: Verification of TRI3 Acetylation of Trichodermol to Trichodermin in the Plant Endophyte Trichoderma taxi. Haijiang Chen, et al. Front Microbiol. 2021;12:731425. PMC8573352, F8

Caption: The proposed trichodermin biosynthetic pathway in Trichoderma taxi.
